S-adenosyl-L-methionine biosynthesis in Corynebacterium efficiens (strain DSM 44549 / YS-314 / AJ 12310 / JCM 11189 / NBRC 100395)

Class: Amino-acid biosynthesis

Sub-pathway: S-adenosyl-L-methionine from L-methionine
Step 1 of 1: S-adenosylmethionine synthase, gene metK (CE1723), UniProt Q8FT48, EC 2.5.1.6
  L-methionine + ATP + H2O = S-adenosyl-L-methionine + phosphate + diphosphate [RHEA:21080]
  Cofactors: Mg(2+), K(+)
  Location: Cytoplasm
  Function: Catalyzes the formation of S-adenosylmethionine (AdoMet) from methionine and ATP. The overall synthetic reaction is composed of two sequential steps, AdoMet formation and the subsequent tripolyphosphate hydrolysis which occurs prior to release of AdoMet from the enzyme.
  Evidence for the pathway: by sequence model
